Organism: Homo sapiens
Source: HPMR, subsubclass

Members (3):
1. GPR50, MTNR1A, MTNR1B

Category: Melatonin